DNA interstrand crosslink repair and cancer
DNA interstrand crosslink repair and cancer. Andrew J. Deans, et al. Nat Rev Cancer. ;11(7):467-480. PMC3560328, F2

Interstrand crosslink (ICL) recognition by FANCM and associated proteins leads to the recruitment of the Fanconi anaemia (FA) core complex and monoubiquitylation (Ub) of FANCD2–FANCI. Retention of FANCD2–FANCI in the chromatin is followed by the recruitment of nucleases and polymerases that are required for the repair process. FANCM also recruits the Bloom’s syndrome complex (BTR), and is involved in activating cell cycle checkpoints through the replication protein A (RPA)–ataxia telangiectasia and Rad3-related (ATR)–CHK1 signalling cascade. The BRCA1 and BRCA2 complexes initiate and regulate homologous recombination leading to the stabilization of the stalled replication fork. FAN1, Fanconi-associated nuclease 1; Pol ν, DNA polymerase ν; RMI, RecQ-mediated genome instability; TOPOIIIα, topoisomerase IIIα.

Automatic matches of the figure's words to Homo sapiens gene names (unchecked): FANCM, FANCB, FAAP100, FANCA, FANCL, FANCE, FANCG, FANCC, BLM, RMI1, FANCF, FANCD2, FANCI, RMI2, FAN1, BRCA1, BRCA2, ATR
